MNXR156807: Exchange of Gt1B

Reaction: GT1b (homo sapiens) (MNXM8695) [side 1] = GT1b (homo sapiens) (MNXM8695) [side 2]
Mass and charge balanced. Transport between compartments.
Compounds:
- GT1b (homo sapiens) (MNXM8695; biggM:gt1b_hs), C78H127N5O47*, charge -3, SMILES [*]C(=O)N[C@@H](CO[C@@H]1O[C@H](CO)[C@@H](O[C@@H]2O[C@H](CO)[C@H](O[C@@H]3O[C@H](CO)[C@H](O)[C@H](O[C@@H]4O[C@H](CO)[C@H](O)[C@H](O[C@]5(C(=O)[O-])C[C@H](O)[C@@H](NC(C)=O)C([C@H](O)[C@H](O)CO)O5)[C@H]4O)[C@H]3NC(C)=O)[C@H](O[C@]3(C(=O)[O-])C[C@H](O)[C@@H](NC(C)=O)C([C@H](O)[C@@H](CO)O[C@]4(C(=O)[O-])C[C@H](O)[C@@H](NC(C)=O)C([C@H](O)[C@H](O)CO)O4)O3)[C@H]2O)[C@H](O)[C@H]1O)[C@H](O)/C=C/CCCCCCCCCCCCC

The same reaction in each source database:
- BiGG EX_gt1b_hs_e (Exchange of Gt1B): GT1b (homo sapiens) [model boundary] = GT1b (homo sapiens) [extracellular]
